Automatic matches of the figure's words to Homo sapiens gene names (unchecked): KEAP1, ATF4, ATF3, GDF15

Caption: Diagram of the mechanisms of GDF15 expression, maturation and secretion. Various stress stimuli, such as mitochondrial unfolded protein response (UPRmt), exercise, and endoplasmic reticulum (ER) stress, activate the integrated stress response (ISR) pathway to induce the expression of GDF15. Regulators such as heme‐regulated inhibitor (HRI), protein kinase R (PKR), PKR‐like ER kinase (PERK), and general control non‐depressible 2 (GCN2) phosphorylate eIF2α, activating ATF4 and CHOP, which form heterodimers to upregulate GDF15 expression [52, 53]. It has been reported that metformin [54] and AMP‐activated protein kinase (AMPK) agonists (AICAR, R419, A769662) induce GDF15 expression through activation of the AMPK signaling pathway and the PERK–eIF2α–ATF3/4–CHOP axis [55]. Berberine enhances GDF15 expression via the PKC, ERK, and GSK3β pathways and induces ATF3 expression through P53 [56]. In brown adipose tissue (BAT), berberine activates pERK, initiating eIF2α phosphorylation, which subsequently increases ATF4, CHOP, and FGF21 expression [43]. Colchicine activates P62, leading to KEAP1 (Kelch‐like ECH‐associated protein 1) degradation and subsequent NRF2 activation, thereby stimulating GDF15 secretion [57]. Apigenin disrupts the binding of NRF2 to KEAP1, causing NRF2 degradation and stimulating GDF15 secretion [58]. GDF15 is primarily synthesized in the cytoplasm as an inactive precursor protein (pre‐pro‐GDF15), which is subsequently cleaved to form pro‐GDF15. The pro‐GDF15 monomer forms pro‐GDF15 homodimers via disulfide bonds, which are then transported to the Golgi, where they are cleaved to form mature GDF15 dimers and secreted extracellularly. In certain cell types, GDF15 can also be secreted as pro‐GDF15 monomers or dimers. Dashed lines represent processes with unclear mechanisms [52]. Created in BioRender. Zhang, J. (2024) https://BioRender.com/u13e611
Paper: Targeting the GDF15 Signalling for Obesity Treatment: Recent Advances and Emerging Challenges. Jincheng Zhang, et al. J Cell Mol Med. 2024 Dec;28(24). PMC11657595, F2
Pathway figure: Mechanisms of GDF15 expression, maturation and secretion
